MNXR200500: 4-hydroxy-3-methylbut-2-enyl diphosphate reductase

Reaction: FMNH2 (MNXM1107623) + (2E)-4-hydroxy-3-methylbut-2-enyl diphosphate (MNXM1370498) + 2 H(+) (MNXM1) = FMN (MNXM1364147) + isopentenyl diphosphate (MNXM83) + H2O (WATER)
Mass and charge balanced.
EC numbers: 1.17.7.4 (4-hydroxy-3-methylbut-2-enyl diphosphate reductase)

The same reaction in each source database:
- MetaCyc RXN-24044: 3-methylbut-3-en-1-yl diphosphate + an oxidized flavodoxin + H2O <= (E)-4-hydroxy-3-methylbut-2-en-1-yl diphosphate + a reduced flavodoxin
